harzianum A and trichodermin biosynthesis

Organisms with evidence: Trichoderma arundinaceum, Trichoderma brevicompactum
Source: MetaCyc
The source copy stores no step order; order and directions below are inferred from shared metabolites.

Identifier: PWY-7714
Pathway class: Tricothecene Biosynthesis
Part of: superpathway of trichothecene biosynthesis
Expected taxonomic range: Fungi

Steps:
1. isotrichodiol => 12,13-epoxytrichothec-9-ene + H2O (RXN-17056; spontaneous)
2. 12,13-epoxytrichothec-9-ene + a reduced [NADPH-hemoprotein reductase] + oxygen => trichodermol + an oxidized [NADPH-hemoprotein reductase] + H2O (EC 1.14.14.-; RXN-17057)
   enzyme: 12,13-epoxytrichothec-9-ene 4-hydroxylase [Trichoderma arundinaceum], encoded by tri11 (G0KYA9)
3. trichodermol + acetyl-CoA => trichodermin + coenzyme A (EC 2.3.1.-; RXN-17070)
   enzyme: trichodermol 15-O-acetyltransferase [Trichoderma brevicompactum], encoded by tri3 (G0LNZ9)
4. trichodermol + 2,4,6 octatrienedioyl-CoA => harzianum A + coenzyme A (EC 2.3.1.-; RXN-17071)
   enzyme: trichodermol 15-O-acyltransferase [Trichoderma arundinaceum], encoded by tri3 (G0KYB1)
   follows step 2

Genes (2): tri11, tri3
